9-Riburonosylhypoxanthine (cpd08442) in ModelSEED biochemistry

formula C10H9N4O6, charge -1, mass 281.0; SMILES O=C([O-])[C@H]1O[C@@H](n2cnc3c(=O)[nH]cnc32)[C@H](O)[C@@H]1O; InChIKey YALKLGGFZOUJBN-SOVPELCUSA-M

Synonyms: 9-(beta-D-ribofuranosyluronosyl)-1,9-dihydro-6H-purin-6-one; 9-riburonosylhypoxanthine anion

KEGG C11631; MetaCyc CPD-7102; ChEBI 58218

Formed in:
- O2 + Inosine => H2O + H+ + 9-Riburonosylhypoxanthine (rxn04054, EC 1.1.3.28)
- O2 + 4 H+ + 2 5'-Oxoinosine => 2 H2O + 2 9-Riburonosylhypoxanthine (rxn04055, EC 1.1.3.28)
- O2 + 2 5'-Oxoinosine => 2 H+ + 2 9-Riburonosylhypoxanthine (rxn11662, EC 1.1.3.28)